Haecon_GEMv05: Glycosphingolipid biosynthesis-globo series
Organism: Haemonchus contortus
6 reactions and 6 genes.

reaction | equation | compartment | EC | gene rule | PMID
MAR00806 | globotriaosylceramide + UDP-N-acetyl-D-galactosamine => globoside + H+ + UDP | lysosome | 2.4.1.79 | V3C99_014280 or V3C99_014509 | -
MAR00811 | H2O + IV3GalNAca-Gb4Cer => globoside + N-acetylgalactosamine | cytosol | 3.2.1.49 | V3C99_013833 or V3C99_019109 | -
MAR00807 | globoside + H2O => globotriaosylceramide + N-acetylgalactosamine | cytosol | 3.2.1.52 | V3C99_014236 or V3C99_014237 | -
MAR00803 | globotriaosylceramide + H2O => galactose + LacCer pool | cytosol | 3.2.1.22 | V3C99_019109 | -
MAR00805 | globotriaosylceramide + UDP-N-acetyl-D-galactosamine => globoside + H+ + UDP | cytosol | 2.4.1.79 | V3C99_014280 or V3C99_014509 | -
MAR00809 | globoside + UDP-galactose => galactosylgloboside + H+ + UDP | cytosol | 2.4.1.- | V3C99_014280 or V3C99_014509 | -